Increase, Oocyte apoptosis (F3)
Key event 1780, AOP-Wiki

Level of organisation: Cellular
Upstream events: Increase, Caspase transcription (F3)
Downstream events: Decrease, Oogenesis (F3)

Part of:
- DNA methyltransferase inhibition leading to transgenerational effects (1) (AOP 340, as key event)